Curated chemical-gene interactions, Comparative Toxicogenomics Database
Organism: Rattus norvegicus

The compound results in increased activity of protein:
- Cyp7a1 (PMID 2242032)

Compound: BRL 39924A (MeSH C066327)
